Olfr1128 (MGI:MGI:3030962)
Organism: Mus musculus
Type: Gene Ontology causal activity model

Annotated activities:
- Or5w10 acts causally upstream of or within G protein-coupled receptor signaling pathway [sequence alignment: PMID 14611657]
- Or5w10 acts causally upstream of or within sensory perception of smell [sequence alignment: PMID 14611657]
- Or5w10 has olfactory receptor activity [sequence alignment: PMID 14611657]
Other statements:
- Or5w10 (located in membrane) [sequence alignment: PMID 14611657]